Purina (PW124215)

Organism: Homo sapiens
Category: Metabolic

Description:
RUTAS Y TODO ASI MAMALON

Compounds and other labels in the diagram:
	 3,5,7,9,11,13,15-Heptaoxo-hexadecanoyl-[acp]; 7,9,12-Octaketide intermediate 1